# Mutation-inactivated GnRHR to GnRH-GnRHR-PLCB-PKC signaling pathway
KEGG network element N00875, Homo sapiens
Type: Variant

## Definition
GNRH1/2 // GNRHR* // (GNAQ,GNA11) -> PLCB -> (Ca2+,DAG) -> PKC -> RAF1 -> MEK -> ERK -> ELK1 => (LHB,CGA,FSHB)

## Steps
1. GNRH1/2 (GNRH1, GNRH2) has lost its interaction with GNRHR*.
2. GNRHR* has lost its interaction with (GNAQ,GNA11).
3. (GNAQ,GNA11) activates PLCB (PLCB1, PLCB2, PLCB3, PLCB4).
4. PLCB leads to (Ca2+,DAG) (Calcium cation, Diacylglycerol).
5. (Ca2+,DAG) activates PKC (PRKCA, PRKCB, PRKCG).
6. PKC activates RAF1.
7. RAF1 activates MEK (MAP2K1, MAP2K2).
8. MEK activates ERK (MAPK1, MAPK3).
9. ERK activates ELK1.
10. ELK1 induces expression of (LHB,CGA,FSHB).

## Variants
  2798v1 (GNRHR*)  GNRHR mutation

## Metabolites
  Calcium cation (C00076)
  Diacylglycerol (C00165)

## Genes
  GNRH1; gonadotropin releasing hormone 1 (GeneID 2796)
  GNRH2; gonadotropin releasing hormone 2 (GeneID 2797)
  GNRHR; gonadotropin releasing hormone receptor (GeneID 2798)
  GNAQ; G protein subunit alpha q (GeneID 2776)
  GNA11; G protein subunit alpha 11 (GeneID 2767)
  PLCB1; phospholipase C beta 1 (GeneID 23236)
  PLCB2; phospholipase C beta 2 (GeneID 5330)
  PLCB3; phospholipase C beta 3 (GeneID 5331)
  PLCB4; phospholipase C beta 4 (GeneID 5332)
  PRKCA; protein kinase C alpha (GeneID 5578)
  PRKCB; protein kinase C beta (GeneID 5579)
  PRKCG; protein kinase C gamma (GeneID 5582)
  RAF1; Raf-1 proto-oncogene, serine/threonine kinase (GeneID 5894)
  MAP2K1; mitogen-activated protein kinase kinase 1 (GeneID 5604)
  MAP2K2; mitogen-activated protein kinase kinase 2 (GeneID 5605)
  MAPK1; mitogen-activated protein kinase 1 (GeneID 5594)
  MAPK3; mitogen-activated protein kinase 3 (GeneID 5595)
  ELK1; ETS transcription factor ELK1 (GeneID 2002)
  LHB; luteinizing hormone beta polypeptide (GeneID 3972)
  CGA; glycoprotein hormones, alpha polypeptide (GeneID 1081)
  FSHB; follicle stimulating hormone subunit beta (GeneID 2488)

## Network maps
  KISS1-GnRH-LH/FSH-E2 signaling (nt06323)
  Hypogonadotropic hypogonadism (nt06361)

## Diseases
  Hypogonadotropic hypogonadism (H00255)

## References
  Aguilar-Rojas A et al. The gonadotropin-releasing hormone system: Perspectives from reproduction to cancer (Review). Int J Oncol 48:861-8 (2016) doi:10.3892/ijo.2016.3346
  de Roux N. GnRH receptor and GPR54 inactivation in isolated gonadotropic deficiency. Best Pract Res Clin Endocrinol Metab 20:515-28 (2006) doi:10.1016/j.beem.2006.10.005
  Cioppi F et al. Genetics of ncHH: from a peculiar inheritance of a novel GNRHR mutation to a comprehensive review of the literature. Andrology 7:88-101 (2019) doi:10.1111/andr.12563
  Bianco SD and Kaiser UB. The genetic and molecular basis of idiopathic hypogonadotropic hypogonadism. Nat Rev Endocrinol 5:569-76 (2009) doi:10.1038/nrendo.2009.177
